Pathway figure: Exosome-derived ENO1 regulates integrin A6B4 expression and promotes hepatocellular carcinoma growth and metastasis
Paper: Exosome-derived ENO1 regulates integrin α6β4 expression and promotes hepatocellular carcinoma growth and metastasis. Keqiu Jiang, et al. Cell Death Dis. 2020 Nov;11(11):972. PMC7661725, F7

Caption: Exosome-derived ENO1 facilitates the expression of integrin α6β4 and the activation of the FAK/Src pathway, supporting downstream signaling via p38MAPK in HCC cells.
